Organism: Schizosaccharomyces pombe
Source: Gene Ontology annotations (PomBase)

Regulated targets (1):
- spi1 (SPBC1289.03c), Ran GTPase Spi1: target of GTPase activator activity, direct assay, PMID 9504913

Protein: sbp1
Regulator gene: SPBC1773.07c, Ran GTPase-binding protein Sbp1
